rnc-era-recO-pdxJ-acpS
Escherichia coli K-12 MG1655, RegulonDB 14.5

Location: 2700618-2704063, reverse strand
Promoter sequences: the transcription start is the capital letter

Genes in order:
1. rnc (b2567): RNase III
2. era (b2566): 30S ribosomal subunit maturation GTPase Era
3. recO (b2565): recombination mediator protein RecO
4. pdxJ (b2564): pyridoxine 5'-phosphate synthase
5. acpS (b2563): holo-[acyl-carrier-protein] synthase

Transcription units:
- rnc, era, from promoter rncp (sigma70), start -160 from rnc, sequence atgagataaatctcccgtggctaacgacatcccccgtcgttgtgtatagaatattcccccGaagtttaaggttggcacctc. Confirmed evidence, PMID 2085545, 8971718, 31964733.
- rnc, era, recO, pdxJ, acpS, from promoter rncp (sigma70), start -160 from rnc, sequence atgagataaatctcccgtggctaacgacatcccccgtcgttgtgtatagaatattcccccGaagtttaaggttggcacctc. Confirmed evidence, PMID 8971718, 31964733.
- pdxJ, acpS, from promoter pdxJp, start -84 from pdxJ, sequence agacacactgcgcgccgcgaaacgctttacccgcatggcgcttaagccgtatcttggcggTaaacctttaaagagcaggga. Confirmed evidence, PMID 8971718.
